Relations of Homo sapiens MIR548Y in Comparative Toxicogenomics Database, through Pathway Commons

MIR548Y is affected by Lactic Acid [PMID 30851411].